Organism: Homo sapiens
Source: UniProt keyword, keyword

Members (10):
AZU1, HGF, HP, HPR, MST1, MST1L, PAMR1, PROZ, PRSS35, PRSS54

Category: Serine protease homolog